Transport, extracellular in Homo sapiens (part 12 of 20)
Subsystem of Recon3D flux-consistent model, a genome-scale metabolic model of Homo sapiens, version 3.01. It holds 2652 reactions and 291 genes.

- W Hydroxy Testosterone [cytosol] ⇌ W Hydroxy Testosterone [extracellular space]. Omega Hydroxy Testosterone Transport, no gene assigned. details of metabolism, etc are unknown - allwoed to be exported presently - unknown mechanism NJ
- Omega Hydroxy Tetradecanoate (N-C14:0) [extracellular space] ⇌ Omega Hydroxy Tetradecanoate (N-C14:0) [cytosol]. Transport of Xenobiotic, no gene assigned. unknown mechanism, related cyp P450 metabolism reactions NJ
- Cholesterol Ester [extracellular space] ⇌ Cholesterol Ester [cytosol]. Cholesterol Ester Transporter, no gene assigned. PMID 12840657.
- Cholesterol Ester [extracellular space] ⇌ Cholesterol Ester [cytosol]. Cholesterol Ester Transporter, no gene assigned. PMID 12840657.
- (24S)-7Alpha,24-Dihydroxycholesterol [cytosol] ⇌ (24S)-7Alpha,24-Dihydroxycholesterol [extracellular space]. 24 Trihydroxy Cholesterol Transport, no gene assigned. unknown mechanism NJ
- 7Alpha,25-Dihydroxycholesterol [cytosol] ⇌ 7Alpha,25-Dihydroxycholesterol [extracellular space]. 25 Trihydroxy Cholesterol Transport, no gene assigned. unknown mechanism NJ
- 7Alpha,27-Dihydroxycholesterol [cytosol] ⇌ 7Alpha,27-Dihydroxycholesterol [extracellular space]. 27 Trihydroxy Cholesterol Transport, no gene assigned. unknown mechanism NJ
- Xylitol [extracellular space] ⇌ Xylitol [cytosol]. Xylitol Transport via Passive Diffusion, no gene assigned. PMID 6821187.
- (+)-Gama-Tocopherol [extracellular space] → (+)-Gama-Tocopherol [cytosol]. Gamma-Tocopherol (Vit. E) Transport, no gene assigned.
- H2O [endoplasmic reticulum] + ATP [endoplasmic reticulum] + Bis(Beta-Glucosyluronate)Bilirubin [endoplasmic reticulum] → ADP [endoplasmic reticulum] + Bis(Beta-Glucosyluronate)Bilirubin [extracellular space] + H+ [endoplasmic reticulum] + Orthophosphate [endoplasmic reticulum]. ATP-Binding Cassette (ABC) Tcdb:3.A.1.208.9 (EC 1.14.13.70), encoded by ABCC3. PMID 16847695, 16983557.
- FAD [extracellular space] ⇌ FAD [cytosol]. Facilitated Diffusion, no gene assigned. PMID 14977409, 17466261.
- Pyridoxal 5-Phosphate [extracellular space] ⇌ Pyridoxal 5-Phosphate [cytosol]. Diffusion, no gene assigned. PMID 14977409.
- Uridine-5'-TrIphosphate [cytosol] ⇌ Uridine-5'-TrIphosphate [extracellular space]. Facilitated Diffusion, no gene assigned. PMID 179827, 9305892.
- H2O [endoplasmic reticulum] + ATP [endoplasmic reticulum] + Cholesterol [endoplasmic reticulum] → ADP [endoplasmic reticulum] + H+ [endoplasmic reticulum] + Orthophosphate [endoplasmic reticulum] + Cholesterol [extracellular space]. ATP-Binding Cassette (ABC) Tcdb:3.A.1.204.5, encoded by ABCG5 and ABCG8. PMID 15209530.
- Cholesterol [extracellular space] ⇌ Cholesterol [cytosol]. Vesicular Transport, no gene assigned. PMID 10772724, 12856181.
- H2O [cytosol] + ATP [cytosol] + Cholesterol [cytosol] → H+ [cytosol] + ADP [cytosol] + Orthophosphate [cytosol] + Cholesterol [extracellular space]. Cholesterol Efflux (ATP Depedent), encoded by ABCA1 or (ABCG5 and ABCG8). PMID 10655069, 12600718.
- Hydrosulfide [cytosol] ⇌ Hydrosulfide [extracellular space]. Free Diffusion, no gene assigned. PMID 11023036, 12739169, 12856180, 12883891, 1554704, 18021224, 4553030, 793184, 8725559, 8781017.
- Spermidine [cytosol] ⇌ Spermidine [extracellular space]. Active Transport, no gene assigned. PMID 1526979.
- Sodium [extracellular space] + Bilirubin [extracellular space] → Sodium [cytosol] + Bilirubin [cytosol]. Resistance-Nodulation-Cell Division (Rnd) Tcdb:2.A.65.1.1, encoded by CP. PMID 11023036, 1554704, 18021224, 4553030, 8725559.
- H2O [peroxisome] + ATP [peroxisome] + Taurocholic acid [peroxisome] → H+ [peroxisome] + ADP [peroxisome] + Orthophosphate [peroxisome] + Taurocholic acid [extracellular space]. Vesicular Transport, no gene assigned. PMID 12663868, 14716480, 15209530, 15297262, 1599411, 17416343, 9068608.
- 2 Sodium [extracellular space] + Taurocholic acid [extracellular space] → 2 Sodium [cytosol] + Taurocholic acid [cytosol]. Taurocholate Transport via Sodium Symport, encoded by SLC10A1 or SLC10A2. PMID 12851823, 7592981, 8132774, 9109432. electrogenic uptake NJ
- Taurocholic acid [extracellular space] ⇌ Taurocholic acid [cytosol]. Bile Acid Intracellular Transport, no gene assigned. unknown mechanism, however bile acids need to be secreted out of the cell NJ
- H2O [cytosol] + ATP [cytosol] + Taurocholic acid [cytosol] → H+ [cytosol] + ADP [cytosol] + Orthophosphate [cytosol] + Taurocholic acid [extracellular space]. ABC Bile Acid Transporter, encoded by ABCC3 or ABCB11 or ABCC3 or ABCC3 or ABCC11. PMID 9738950, 9806540, 9813153. for bile acid secretion into bile NJ
- Sodium [extracellular space] + Taurocholic acid [extracellular space] → Sodium [cytosol] + Taurocholic acid [cytosol]. Na (+)Bile Acid Symporter Active Transport, encoded by SLC10A1. PMID 6469982.
- H2O [cytosol] + ATP [cytosol] + Taurocholic acid [extracellular space] → H+ [cytosol] + ADP [cytosol] + Orthophosphate [cytosol] + Taurocholic acid [cytosol]. Bile Acid Transport by ABCa8, encoded by ABCA8.
- H2O [peroxisome] + ATP [peroxisome] + Taurochenodeoxycholate [peroxisome] → H+ [peroxisome] + ADP [peroxisome] + Orthophosphate [peroxisome] + Taurochenodeoxycholate [extracellular space]. Vesicular Transport, no gene assigned. PMID 15297262, 17416343.
- Xanthurenic Acid [cytosol] ⇌ Xanthurenic Acid [extracellular space]. Transport Reaction, no gene assigned. PMID 18124509, 6027578.
- Sodium [extracellular space] + 2-Deoxyadenosine [extracellular space] → Sodium [cytosol] + 2-Deoxyadenosine [cytosol]. Concentrative Nucleoside Transporter (Cnt) Tcdb:2.A.41.2.3, encoded by SLC28A1 or SLC28A3. PMID 10772724, 12856181.
- Sodium [extracellular space] + Deoxycytidine [extracellular space] → Sodium [cytosol] + Deoxycytidine [cytosol]. Concentrative Nucleoside Transporter (Cnt) Tcdb:2.A.41.2.3, encoded by SLC28A1 or SLC28A3. PMID 10772724, 12856181.
- Sodium [extracellular space] + Deoxyguanosine [extracellular space] → Sodium [cytosol] + Deoxyguanosine [cytosol]. Concentrative Nucleoside Transporter (Cnt) Tcdb:2.A.41.2.4, encoded by SLC28A2 or SLC28A3. PMID 10772724, 12856181.
- Sodium [extracellular space] + Citrate [extracellular space] → Sodium [cytosol] + Citrate [cytosol]. Tcdb:2.A.47.1.9 Tcdb:2.A.29.7.2, encoded by SLC25A1 or SLC13A5. PMID 10049700, 10574970, 11389679, 11557028, 11564694, 12824232, 12930836, 14574404, 16288981, 911815.
- ATP [cytosol] ⇌ ATP [extracellular space]. ATP Exporter (ATP-E) Tcdb:9.A.6.1.1, no gene assigned. PMID 10913128, 11147574, 11557556, 12269403, 14613890, 15210701, 15958381, 17124168, 179827, 18697206, 3031070, 3244197, 9305892.
- Formaldehyde [extracellular space] ⇌ Formaldehyde [cytosol]. Free Diffusion, no gene assigned. PMID 10938543, 11493685, 12713833, 12747791, 14640555, 17259996, 17504134, 17826101, 7011879, 7672338.
- Orthophosphate [cytosol] → Orthophosphate [extracellular space]. Facilitated Diffusion, no gene assigned. PMID 10938543, 11493685, 12713833, 12747791, 14640555, 17259996, 17504134, 17826101, 7011879, 7672338.
- Reduced Glutathione [cytosol] → Reduced Glutathione [extracellular space]. Utilized Transport, no gene assigned. PMID 15845416.
- 2 Sodium [extracellular space] + Taurolithocholate [extracellular space] → 2 Sodium [cytosol] + Taurolithocholate [cytosol]. Glycoside-Pentoside-Hexuronide (Gph):Cation Symporter Tcdb:2.A.28.1.1, encoded by SLC10A1. PMID 11076396, 11819755, 17404808, 6384004.
- 2 Sodium [extracellular space] + Glycolithocholate [extracellular space] → 2 Sodium [cytosol] + Glycolithocholate [cytosol]. Glycoside-Pentoside-Hexuronide (Gph):Cation Symporter Tcdb:2.A.28.1.1, encoded by SLC10A1. PMID 11076396, 11819755, 17404808, 6384004.
- 2 Sodium [extracellular space] + Tauroursodeoxycholate [extracellular space] → 2 Sodium [cytosol] + Tauroursodeoxycholate [cytosol]. Glycoside-Pentoside-Hexuronide (Gph):Cation Symporter Tcdb:2.A.28.1.1, encoded by SLC10A1. PMID 11076396, 11819755, 17404808, 6384004.
- 2 Sodium [extracellular space] + Glycoursodeoxycholate [extracellular space] → 2 Sodium [cytosol] + Glycoursodeoxycholate [cytosol]. Glycoside-Pentoside-Hexuronide (Gph):Cation Symporter Tcdb:2.A.28.1.1, encoded by SLC10A1. PMID 11076396, 11819755, 17404808, 6384004.
- Bilirubin [extracellular space] → Bilirubin [cytosol]. Utilized Transport, no gene assigned. PMID 11023036, 12739169, 12856180, 12883891, 1554704, 18021224, 4553030, 793184, 8725559, 8781017.
- H2O [cytosol] + ATP [cytosol] + Decanoate (N-C10:0) [cytosol] → H+ [cytosol] + ADP [cytosol] + Orthophosphate [cytosol] + Decanoate (N-C10:0) [extracellular space]. ATP-Binding Cassette (ABC) Tcdb:3.A.1.211.1 (EC 1.3.1.27), encoded by ABCA1. PMID 16858612.
- H2O [cytosol] + ATP [cytosol] + Reduced Glutathione [cytosol] → H+ [cytosol] + ADP [cytosol] + Orthophosphate [cytosol] + Reduced Glutathione [extracellular space]. ATP-Binding Cassette (ABC) Tcdb:3.A.1.208.15 (EC 2.3.1.86), encoded by ABCC5. PMID 16858612.
- Sodium [extracellular space] + Orthophosphate [extracellular space] → Orthophosphate [cytosol] + Sodium [cytosol]. Major Facilitator (Mfs) Tcdb:2.A.1.14.6, encoded by SLC17A1. PMID 12811560.
- 2 Sodium [extracellular space] + L-Ascorbate [extracellular space] → 2 Sodium [cytosol] + L-Ascorbate [cytosol]. Nucleobase:Cation Symporter-2 (Ncs2) Tcdb:2.A.40.6.1, encoded by SLC23A1. PMID 12845532.
- Sodium [extracellular space] + Deoxyuridine [extracellular space] → Sodium [cytosol] + Deoxyuridine [cytosol]. Concentrative Nucleoside Transporter (Cnt) Tcdb:2.A.41.2.3, encoded by SLC28A1 or SLC28A3. PMID 10772724, 12856181.
- Sodium [extracellular space] + Deoxyinosine [extracellular space] → Sodium [cytosol] + Deoxyinosine [cytosol]. Concentrative Nucleoside Transporter (Cnt) Tcdb:2.A.41.2.4, encoded by SLC28A2 or SLC28A3. PMID 10772724, 12856181.
- 1.5 Sodium [extracellular space] + Orthophosphate [extracellular space] ⇌ Orthophosphate [cytosol] + 1.5 Sodium [cytosol]. Phosphate Transport In/Out via Na+ Symporter, encoded by SLC20A1 or SLC20A2. PMID 12759754.
- 2 Sodium [extracellular space] + Orthophosphate [extracellular space] ⇌ Orthophosphate [cytosol] + 2 Sodium [cytosol]. Phosphate Transport In/Out via Two Na+ Symporter, encoded by SLC34A3. PMID 12750889.
- H+ [extracellular space] + D-Alanyl-D-Alanine [extracellular space] → H+ [cytosol] + D-Alanyl-D-Alanine [cytosol]. Transport of Alanylalanine by the Apical Pept1 Amino Acid Transporters, encoded by SLC15A1. PMID 7858848, 14965252, 14977407, 10330047. PEPT1 appears to transport all di- and tri- peptides across the brush border of the intestinal cells (Sareen S. Gropper, Jack L. Smith, James L. Groff (2009) Advanced nutrition and human metabolism, Wadsworth cengage learning, 5th edition, page 193). PEPT1 is expressed highly in intestinal cells where as PEPT2 is localized to renal cells (PMID: 10330047).
- H2O [cytosol] + ATP [cytosol] + 2 Sodium [extracellular space] + L-Ascorbate [extracellular space] → H+ [cytosol] + ADP [cytosol] + Orthophosphate [cytosol] + 2 Sodium [cytosol] + L-Ascorbate [cytosol]. Transport of L-Ascorbate by Svct1 Or Svct2 Transporter, encoded by SLC23A1 or SLC23A2. PMID 18094143, 11396616, 17222174. SVCT1 and SVCT2 differ in their tissue distribution, SVCT1 is more ubiquitously expressed, where as SVCT1 is confined to intestine, liver and kidney. The Na+ symport transport is energized by Na+/K+ ATPase, therefore its a secondary active transport ( G.F.M. Ball (2006) Vitamins their role in the human body, Blackwell publishing, chapter 19, page 395-398). Vitamin C is absorbed only in ascorbate form, can be oxidized into dehydroascorbate, and can then enter the blood stream (Sareen S. Gropper, Jack L. Smith, James L. Groff (2009) Advanced nutrition and human metabolism, Wadsworth cengage lear
- H+ [extracellular space] + Carnosine [extracellular space] → H+ [cytosol] + Carnosine [cytosol]. Transport of L-Carnosine by the Apical Pept1 Amino Acid Transporters, encoded by SLC15A1. PMID 7858848, 14965252, 14977407, 10330047. PEPT1 appears to transport all di- and tri- peptides across the brush border of the intestinal cells (Sareen S. Gropper, Jack L. Smith, James L. Groff (2009) Advanced nutrition and human metabolism, Wadsworth cengage learning, 5th edition, page 193). PEPT1 is expressed highly in intestinal cells where as PEPT2 is localized to renal cells (PMID: 10330047).
- Carnosine [extracellular space] ⇌ Carnosine [cytosol]. Transport of Carnosine, no gene assigned.
- H2O [cytosol] + ATP [cytosol] + 2 Sodium [extracellular space] + D-Galactose [extracellular space] → H+ [cytosol] + ADP [cytosol] + Orthophosphate [cytosol] + 2 Sodium [cytosol] + D-Galactose [cytosol]. Transport of D-Galactose from Extracellular Space to Cytosol of Mucosal Cells in Small Intestine, encoded by SLC5A1. PMID 20522896, 14642859, 17468205, 7730974. SGLT-1 can also transport sugars coupled with H+ instead of Na+, under conditions of decreased extra-cellular ph. However, the affinity for glucose decreases with H+ coupled transport. (PMID: 17468205). The transport system is energized by Na/K ATPase activity (PMID: 7730974, Journal of animal science (2001) volume 79, (E suppl) E59:E72). Reversible transport for SGLT-1 has been suggested in a 6-state model in PMCID: PMC3000923.
- Glycyl-Glycine [extracellular space] → Glycyl-Glycine [cytosol]. Transport of Glycyl-Glycine by the Apical Pept1 Amino Acid Transporters, encoded by SLC15A1. PMID 7858848, 14965252, 14977407, 10330047. PEPT1 appears to transport all di- and tri- peptides across the brush border of the intestinal cells (Sareen S. Gropper, Jack L. Smith, James L. Groff (2009) Advanced nutrition and human metabolism, Wadsworth cengage learning, 5th edition, page 193). PEPT1 is expressed highly in intestinal cells where as PEPT2 is localized to renal cells (PMID: 10330047).
- H+ [extracellular space] + Glycyl-Phenylalanine [extracellular space] → H+ [cytosol] + Glycyl-Phenylalanine [cytosol]. Transport of Glycylphenylalanine by the Apical Pept1 Amino Acid Transporters, encoded by SLC15A1. PMID 7858848, 14965252, 14977407, 10330047. PEPT1 appears to transport all di- and tri- peptides across the brush border of the intestinal cells (Sareen S. Gropper, Jack L. Smith, James L. Groff (2009) Advanced nutrition and human metabolism, Wadsworth cengage learning, 5th edition, page 193). PEPT1 is expressed highly in intestinal cells where as PEPT2 is localized to renal cells (PMID: 10330047).
- H+ [extracellular space] + Glycylsarcosine [extracellular space] → H+ [cytosol] + Glycylsarcosine [cytosol]. Transport of Glycylsarcosine by the Apical Pept1 Amino Acid Transporters, encoded by SLC15A1. PMID 7858848, 14965252, 14977407, 10330047, 20571525. PEPT1 appears to transport all di- and tri- peptides across the brush border of the intestinal cells (Sareen S. Gropper, Jack L. Smith, James L. Groff (2009) Advanced nutrition and human metabolism, Wadsworth cengage learning, 5th edition, page 193). PEPT1 is expressed highly in intestinal cells where as PEPT2 is localized to renal cells (PMID: 10330047). glycine-sarcosine is also transported accros the brain specifically by PEPT2 (PMID: 20571525).
- H+ [extracellular space] + Leucyl-Glycine [extracellular space] → H+ [cytosol] + Leucyl-Glycine [cytosol]. Transport of Leucylglycine by the Apical Pept1 Amino Acid Transporters, encoded by SLC15A1. PMID 7858848, 14965252, 14977407, 10330047. PEPT1 appears to transport all di- and tri- peptides across the brush border of the intestinal cells (Sareen S. Gropper, Jack L. Smith, James L. Groff (2009) Advanced nutrition and human metabolism, Wadsworth cengage learning, 5th edition, page 193). PEPT1 is expressed highly in intestinal cells where as PEPT2 is localized to renal cells (PMID: 10330047).
- H+ [extracellular space] + Nicotinate [extracellular space] → H+ [cytosol] + Nicotinate [cytosol]. Transport of Nicotinate, encoded by SLC22A13. PMID 18411268, 15728713, 21749321. nicotinate is essential for life expansion, needs to be re-absorbed. Can be either obtainedfrom diet, from tryptophan or breakdown of proteins. Low pH is required for an efficient uptake. The orphan transporter is highly operative in PCT og kidneys. Some authors have also suggested involvement of SLC5A8 in niacin uptake when niacin is administered at high pharmacological doses (PMID: 21749321).
- Phosphatidylcholine [cytosol] → Phosphatidylcholine [extracellular space]. Transport of Phosphatidylcholine, no gene assigned. transported in chylomicrons into lymph
- D-Sorbitol [extracellular space] → D-Sorbitol [cytosol]. Transport of Sorbitol (Diffusion), no gene assigned. PMID 20522896.
- 2 Sodium [extracellular space] + Adenosine [extracellular space] → 2 Sodium [cytosol] + Adenosine [cytosol]. Adenosine Transport (1:2 Na/Adn Symport), encoded by SLC28A3.
- H2O + Cholesterol Ester → H+ + Cholesterol + R Total in the extracellular space. Hydrolysis of Cholesterol Ester by Cholesterol Esterase (EC 3.1.1.13), encoded by LIPA.
- R Total [extracellular space] ⇌ R Total [cytosol]. Rtotal Transport, no gene assigned. PMID 14598172.
- ATP [cytosol] + CoA [cytosol] + R Total [extracellular space] → AMP [cytosol] + Diphosphate [cytosol] + R Total Coenzyme A [cytosol]. Uptake of Rtotal, encoded by SLC27A4. PMID 10518211, 20086080, 12856180. major intestinal fatty acid transport protein, may also act in co-ordination with acyl co-A synthetase. The transport is ATP driven, further the transporter itself has fatty acid activating enzymic properties (PMID: 12856180).
- 2 Sodium [extracellular space] + Cytidine [extracellular space] → 2 Sodium [cytosol] + Cytidine [cytosol]. Cytidine Transport (1:2 Na/Cytd Symport), encoded by SLC28A3.
- Ubiquinone-10 [extracellular space] ⇌ Ubiquinone-10 [cytosol]. Transport of Q10, no gene assigned.
- H+ [extracellular space] + Iron (Fe2+) [extracellular space] → H+ [cytosol] + Iron (Fe2+) [cytosol]. Uptake of Food Iron by Dmt1 Transporter, encoded by SLC11A2.
- Iron (Fe3+) [cytosol] → Iron (Fe3+) [extracellular space]. Transport of Ferrous Iron into Blood, encoded by SLC40A1.
- H2O + Flavin Mononucleotide → Orthophosphate + Riboflavin in the extracellular space. Acid Phosphatase (FMN), Extracellular, encoded by ACP1 or ACP1 or ACP1 or ALPI.
- H2O [cytosol] + ATP [cytosol] + Riboflavin [extracellular space] → H+ [cytosol] + ADP [cytosol] + Orthophosphate [cytosol] + Riboflavin [cytosol]. Riboflavin Transport (ATP Dependent), encoded by SLC52A3. PMID 8304455. _01-25-05 IT based on SAid et al., 1994, Am. Physiol. Soc., G15-G21.
- Riboflavin [extracellular space] ⇌ Riboflavin [cytosol]. Postulated Transport Reaction, no gene assigned. PMID 10049700, 10574970, 11389679, 11557028, 11564694, 12824232, 12930836, 14574404, 16288981, 911815.
- H2O [cytosol] + ATP [cytosol] + Riboflavin [cytosol] → H+ [cytosol] + ADP [cytosol] + Orthophosphate [cytosol] + Riboflavin [extracellular space]. Secretion of Riboflavin, encoded by SLC52A2 or SLC52A1. PMID 21854757, 20463145. both entry and exit of riboflavin from the enterocytes in energy dependant and Na+ independant. Carrier protein mediated.
- Glycerol [extracellular space] ⇌ Glycerol [cytosol]. Difussion of Glycerol Accross the Brush Border Membrane, no gene assigned.
- H2O [extracellular space] + Glycerol [extracellular space] ⇌ H2O [cytosol] + Glycerol [cytosol]. Water And Glycerol Transport by Aqp, encoded by AQP3 or AQP7 or AQP9 or AQP10.
- 2 Sodium [extracellular space] + Guanosine [extracellular space] → 2 Sodium [cytosol] + Guanosine [cytosol]. Guanosine Transport in via Sodium (1:2) Symport, encoded by SLC28A3.
- 2 Sodium [extracellular space] + Inosine [extracellular space] → 2 Sodium [cytosol] + Inosine [cytosol]. Inosine Transport in via Sodium (1:2) Symport, encoded by SLC28A3.
- Protoheme [cytosol] → Protoheme [extracellular space]. Release of Heme into the Blood, encoded by SLC46A1 or FLVCR1. PMID 16865768. feline leukemia virus subgroup receptor c is responsible for heme transport into the protal blood.
- H2O + Pantetheine → (R)-Pantothenate + Cysteamine in the extracellular space. (R)-Pantetheine Amidohydrolase (EC 3.5.1.92), no gene assigned.
- Oxygen + Cysteamine → H+ + Hypotaurine in the extracellular space. Cysteamine:Oxygen Oxidoreductase, Extracellular (EC 1.13.11.19), no gene assigned.
- H2O [cytosol] + ATP [cytosol] + Sodium [extracellular space] + (R)-Pantothenate [extracellular space] → H+ [cytosol] + ADP [cytosol] + Orthophosphate [cytosol] + Sodium [cytosol] + (R)-Pantothenate [cytosol]. Pantothenate Sodium Symporter Ii, encoded by SLC5A6. PMID 10329687, 10334869, 12646417, 15561972, 9516450. _01-25-05 based on Wang et al., JBC, 1999,1 274(21), 14875-14888. IT 03-07-05:replaced IT: now based on  Balamurugan et al, 2005, Am J Physiol Renal Physiol, 288, F823-831,2005
- Sodium [extracellular space] + (R)-Pantothenate [extracellular space] ⇌ Sodium [cytosol] + (R)-Pantothenate [cytosol]. Active Transport, no gene assigned. PMID 10334869, 12603856, 17024033, 9516450.
- (R)-Pantothenate [cytosol] → (R)-Pantothenate [extracellular space]. Release of Pantothenate, no gene assigned. PMID 21749321. not much is known about the pantothenic acid exit across the basolateral membrane. Diffusion reaction is hypothetical. However, uptake of pantothenate by RBCs takes place by simple diffusion (G.F.M. Ball (2006) Vitamins their role in the human body, Blackwell publishing, chapter 15, page 329.).
- H2O [cytosol] + ATP [cytosol] + 2 Sodium [extracellular space] + (R)-Pantothenate [extracellular space] → H+ [cytosol] + ADP [cytosol] + Orthophosphate [cytosol] + 2 Sodium [cytosol] + (R)-Pantothenate [cytosol]. Pantothenate Sodium Symporter Ii, encoded by SLC5A6.
- 2 Sodium [extracellular space] + (R)-Pantothenate [extracellular space] → 2 Sodium [cytosol] + (R)-Pantothenate [cytosol]. HMR_9607, encoded by SLC5A6.
- H+ + ATP + Pantetheine 4-Phosphate → Diphosphate + Dephospho Coenzyme A in the extracellular space. Phosphopantetheine Adenylyltransferase, Extracellular (EC 2.7.7.3), no gene assigned.
- Ubiquinol-10 [cytosol] ⇌ Ubiquinol-10 [extracellular space]. Transport of Ubiquinol into Lymph, no gene assigned. PMID 17482886. plasma concentration of ubiquinol indicates healthy state of an individual.
- ATP [cytosol] + CoA [cytosol] + R Total 2 Position [extracellular space] → AMP [cytosol] + Diphosphate [cytosol] + R Total 2 Coenzyme A [cytosol]. Uptake of Rtotal2, encoded by SLC27A4. PMID 10518211, 20086080, 12856180. major intestinal fatty acid transport protein, may also act in co-ordination with acyl co-A synthetase. The transport is ATP driven, further the transporter itself has fatty acid activating enzymic properties (PMID: 12856180).
- S-Sulfo-L-Cysteine [cytosol] ⇌ S-Sulfo-L-Cysteine [extracellular space]. Secretion of Sulfocysteine into Extracellular Space, no gene assigned. PMID 2621485. sulfocysteine is exfreted in urine
- Spermine [extracellular space] ⇌ Spermine [cytosol]. Absorption for Spermine Across the Basolateral Side, encoded by SLC22A1. PMID 11564949. polyamines are taken up by diffusion process, although specific carriers and para-cellular transport has also been documented.
- H+ [cytosol] + Spermine [extracellular space] ⇌ H+ [extracellular space] + Spermine [cytosol]. Spermine Transport via Proton Antiport, no gene assigned. PMID 21749716. taken from RBC model
- 2 Sodium [extracellular space] + Thymidine [extracellular space] → 2 Sodium [cytosol] + Thymidine [cytosol]. Thymidine Transport (1:2 Na/Thymd Symport), encoded by SLC28A3.
- 2 Sodium [extracellular space] + Uridine [extracellular space] → 2 Sodium [cytosol] + Uridine [cytosol]. Transport of Uridine via Sodium Symport (1:2), encoded by SLC28A3.
- 3-(4-Hydroxyphenyl)Pyruvate [extracellular space] ⇌ 3-(4-Hydroxyphenyl)Pyruvate [cytosol]. Transport of 3- (4-Hydroxyphenyl)Pyruvate, no gene assigned.
- 3-Methyl-2-Oxobutanoate [extracellular space] ⇌ 3-Methyl-2-Oxobutanoate [cytosol]. Transport of 3-Methyl-2-Oxobutanoate, no gene assigned.
- 3-Methyl-2-Oxopentanoate [extracellular space] ⇌ 3-Methyl-2-Oxopentanoate [cytosol]. Transport of 3-Methyl-2-Oxopentanoate, no gene assigned.
- 4-Methyl-2-Oxopentanoate [extracellular space] ⇌ 4-Methyl-2-Oxopentanoate [cytosol]. Transport of 4-Methyl-2-Oxopentanoate, no gene assigned.
- 5-Methylthioadenosine [extracellular space] ⇌ 5-Methylthioadenosine [cytosol]. Transport of 5-S-Methyl-5-Thioadenosine, no gene assigned.
- 2 Sodium [extracellular space] + 5-Oxoprolinate [extracellular space] ⇌ 2 Sodium [cytosol] + 5-Oxoprolinate [cytosol]. Transport of 5-Oxoprolinate, no gene assigned.
- 5-Amino-1-(5-Phospho-D-Ribosyl)Imidazole-4-Carboxamide [extracellular space] ⇌ 5-Amino-1-(5-Phospho-D-Ribosyl)Imidazole-4-Carboxamide [cytosol]. Transport of 5-Amino-1- (5-Phospho-D-Ribosyl)Imidazole-4-Carboxamide, no gene assigned.
- Anthranilate [extracellular space] ⇌ Anthranilate [cytosol]. Transport of Anthranilate, no gene assigned.
- N-Carbamoyl-L-Aspartate [extracellular space] ⇌ N-Carbamoyl-L-Aspartate [cytosol]. Transport of N-Carbamoyl-L-Aspartate, no gene assigned.
- (S)-Malate [extracellular space] ⇌ (S)-Malate [cytosol]. Transport of L-Malate, no gene assigned.
- L-Iduronate [extracellular space] ⇌ L-Iduronate [cytosol]. Transport of L-Iduronate, no gene assigned.
- Sodium [extracellular space] + D-Glyceraldehyde [extracellular space] ⇌ Sodium [cytosol] + D-Glyceraldehyde [cytosol]. Transport of Glyceraldehyde, no gene assigned.
- Creatinine [extracellular space] ⇌ Creatinine [cytosol]. Transport of Creatinine, no gene assigned.
- 3-Hydroxyanthranilate [extracellular space] ⇌ 3-Hydroxyanthranilate [cytosol]. Transport of 3-Hydroxyanthranilate, no gene assigned.
- 2-Phospho-D-Glycerate [extracellular space] ⇌ 2-Phospho-D-Glycerate [cytosol]. Transport of 2-Phospho-D-Glycerate, no gene assigned.
- Choline Phosphate [extracellular space] ⇌ Choline Phosphate [cytosol]. Transport of Choline Phosphate, no gene assigned.
- L-Cystathionine [extracellular space] ⇌ L-Cystathionine [cytosol]. Transport of Cystine, no gene assigned.
- Deoxycytidylic Acid [extracellular space] ⇌ Deoxycytidylic Acid [cytosol]. Transport of dCMP, no gene assigned.
- Dihydroxyacetone Phosphate [extracellular space] ⇌ Dihydroxyacetone Phosphate [cytosol]. Transport of Dihydroxyacetone Phosphate, no gene assigned.
- N,N-Dimethylglycine [extracellular space] ⇌ N,N-Dimethylglycine [cytosol]. Transport of Dimethylglycine, no gene assigned.
- Ethanolamine Phosphate [extracellular space] ⇌ Ethanolamine Phosphate [cytosol]. Transport of Ethanolamine Phosphate, no gene assigned.
- Fumarate [extracellular space] ⇌ Fumarate [cytosol]. Transport of Fumarate, no gene assigned.
- Glycerophosphocholine [extracellular space] ⇌ Glycerophosphocholine [cytosol]. Transport of Glycerophosphocholine, no gene assigned.
- D-Glucuronate [extracellular space] ⇌ D-Glucuronate [cytosol]. Transport of D-Glucuronate, no gene assigned.
- Isocitric Acid [extracellular space] ⇌ Isocitric Acid [cytosol]. Transport of Isocitrate, no gene assigned.
- L-2-Aminoadipate [extracellular space] ⇌ L-2-Aminoadipate [cytosol]. Transport of L-2-Aminoadipate, no gene assigned.
- Xanthine [extracellular space] ⇌ Xanthine [cytosol]. Transport of Xanthine, no gene assigned.
- Xanthylic Acid [extracellular space] ⇌ Xanthylic Acid [cytosol]. Transport of XMP, no gene assigned.
- Xanthosine [extracellular space] ⇌ Xanthosine [cytosol]. Transport of Xanthosine, no gene assigned.
- 3-Phospho-D-Glycerate [extracellular space] ⇌ 3-Phospho-D-Glycerate [cytosol]. Transport of 3-Phospho-D-Glycerate, no gene assigned.
- Uridine-5'-Diphosphate-Glucuronate [extracellular space] ⇌ Uridine-5'-Diphosphate-Glucuronate [cytosol]. Transport of UDP-Glucuronate, no gene assigned.
- Inosine-5'-Monophosphate [extracellular space] ⇌ Inosine-5'-Monophosphate [cytosol]. Transport of IMP, no gene assigned.
- Glycerol 3-Phosphate [extracellular space] ⇌ Glycerol 3-Phosphate [cytosol]. Transport of Glycerophosphoric Acid, no gene assigned.
- Glycerol 2-Phosphate ⇌ Glycerol 3-Phosphate in the cytosol. Formation of Glycerol-3-Phosphate (EC 3.1.1.4), no gene assigned. PMID 182119, 3829393. It seems likely that glycerol 1:2-cyclic phosphate has not previously been reported as a metabolic product of glycerylphosphorylcholine and glycerylphosphorylethanolamine decomposition because of its extreme acid-lability. This means that it is quickly hydrolysed in acid protein-denaturing agents, such as trichloroacetic acid. In addition, we have established that in tissues there is an Mg2+-dependent phosphodiesterase that can rapidly open the ring and produce glycerophosphate.
- Nicotinate D-Ribonucleotide [extracellular space] ⇌ Nicotinate D-Ribonucleotide [cytosol]. Transport of Nicotinate D-Ribonucleotide, no gene assigned.
- Orotidine 5'-Phosphate [extracellular space] ⇌ Orotidine 5'-Phosphate [cytosol]. Transport of Orotidylic Acid, no gene assigned.
- H2O [cytosol] + ATP [cytosol] + Leukotriene C4 [extracellular space] → H+ [cytosol] + ADP [cytosol] + Orthophosphate [cytosol] + Leukotriene C4 [cytosol]. Leukotriene Transport by ABCa8, encoded by ABCA8.
- H2O [cytosol] + ATP [cytosol] + Protoheme [cytosol] → H+ [cytosol] + ADP [cytosol] + Orthophosphate [cytosol] + Protoheme [extracellular space]. Heme Transport by ABCg2, encoded by ABCG2.
- H2O [cytosol] + ATP [cytosol] + 3,5-Cyclic Adenosine Monophosphate [cytosol] → H+ [cytosol] + ADP [cytosol] + Orthophosphate [cytosol] + 3,5-Cyclic Adenosine Monophosphate [extracellular space]. CAMP Transport (ATP-Dependent), encoded by ABCC4 or ABCC5 or ABCC5 or ABCC11. PMID 11447229, 12637526, 12835412, 14507663, 15631998.
- H2O [cytosol] + ATP [cytosol] + 3,5-Cyclic Guanosine Monophosphate [cytosol] → H+ [cytosol] + ADP [cytosol] + Orthophosphate [cytosol] + 3,5-Cyclic Guanosine Monophosphate [extracellular space]. CGMP Transport (ATP-Dependent), encoded by ABCC4 or ABCC5 or ABCC5 or ABCC11. PMID 11447229, 12637526, 12835412, 14507663, 15631998.
- Retinol [extracellular space] → Retinol [cytosol]. Retinol Trasnport by Stra6, encoded by (RBP4 and STRA6 and RBP1) or (RBP4 and STRA6 and RBP2). PMID 1503811.
- NADH + CO2 + Ammonium + 5,10-Methylenetetrahydrofolate → NAD+ + Glycine + 5,6,7,8-Tetrahydrofolate in the mitochondrion. Glycine Synthase (Ec 2.1.2.10), encoded by AMT. PMID 7916605.
- L-Arginosuccinic Acid [cytosol] → L-Arginosuccinic Acid [extracellular space]. Transport of L-Arginosuccinic Acid, no gene assigned.
- Sodium [cytosol] + O-Propanoylcarnitine [cytosol] → Sodium [extracellular space] + O-Propanoylcarnitine [extracellular space]. Transport of O-Propanoylcarnitine, encoded by SLC22A5.
- O-Propanoylcarnitine [cytosol] ⇌ O-Propanoylcarnitine [extracellular space]. Transport of O-Propanoylcarnitine, Sodium Symport, no gene assigned. acylarnitine transport by diffusion
- Phosphocreatine [cytosol] ⇌ Phosphocreatine [extracellular space]. Transport of Creatine Phosphate, Extracellular (Assumed Diffusion), no gene assigned.
- 3 Sodium [cytosol] + Cis-Aconitate [cytosol] ⇌ 3 Sodium [extracellular space] + Cis-Aconitate [extracellular space]. Transport of Cis-Aconitate, Extracellular, no gene assigned.
- N-Benzoylglycinate [cytosol] ⇌ N-Benzoylglycinate [extracellular space]. Transport of Hippurate (Benzoylglycine), Extracellular, no gene assigned.
- 3-Methyl-Thio-Propionate [cytosol] → 3-Methyl-Thio-Propionate [extracellular space]. Secretion of 3-Methyl-Thio-Propionate, no gene assigned. PMID 3899101, 3085650, 1770796, 3689352. the evidence indicates that only vline, isoleucine, aspartate, and methionine are catabolized by skeletal muscle to provide carbon precursors for glutamate/glutamine and alanine. Knowledge of methionine metabolism in muscle is rather scanty. However, there is rather strong evidence that methionine is metabolied at least in part by a pathway independent of S-adenosylmethionine. This pathway involves first a transamination catalysed by the branched-chain amino acid amino transferases followed by oxidative decarboxylation by the branched-chain alpha-oxo-acid dehydrogenase. the reaminder of this p
- Sodium [cytosol] + Elaidic carnitine [cytosol] ⇌ Sodium [extracellular space] + Elaidic carnitine [extracellular space]. Transport of Elaidic Carnitine, Sodium Symport, no gene assigned. sodium symport of acylcarnitine
- Elaidic carnitine [cytosol] ⇌ Elaidic carnitine [extracellular space]. Transport of Elaidic Carnitine by Diffusion, no gene assigned.
- Sodium [cytosol] + Linoleyl Carnitine [cytosol] ⇌ Sodium [extracellular space] + Linoleyl Carnitine [extracellular space]. Transport of Linoleyl Carnitine, Sodium Symport, no gene assigned. acylarnitine transport by sodium symport
- Linoleyl Carnitine [cytosol] ⇌ Linoleyl Carnitine [extracellular space]. Transport of Linoleyl Carnitine, Diffusion, no gene assigned.
- H+ [cytosol] + Phenyllactate [cytosol] ⇌ H+ [extracellular space] + Phenyllactate [extracellular space]. Transport of Phenyl Lactate, no gene assigned. similar transport mechanism as pyruvate is assumed. No evidence for such reaction
- Sodium [cytosol] + Tetradecenoylcarnitine(5) [cytosol] ⇌ Sodium [extracellular space] + Tetradecenoylcarnitine(5) [extracellular space]. Transport of Tetradecanoyl Carnitine, Sodium Symport, no gene assigned. acylarnitine transport by sodium symport
- H2O [cytosol] + ATP [cytosol] + 21-Hydroxypregnenolone [cytosol] → H+ [cytosol] + ADP [cytosol] + Orthophosphate [cytosol] + 21-Hydroxypregnenolone [extracellular space]. Transport of 21-Hydroxypregnenolone, Active Transport (EC 3.1.1.4), no gene assigned. no evidence for such reaction, similartransport mechanism as cholesterol is assumed.
- 21-Hydroxypregnenolone [cytosol] ⇌ 21-Hydroxypregnenolone [extracellular space]. Transport of 21-Hydroxypregnenolone, Diffusion, no gene assigned. no evidence for such reaction, similartransport mechanism as cholesterol is assumed.
- H+ [cytosol] + 3-(4-Hydroxyphenyl)Lactate [cytosol] ⇌ H+ [extracellular space] + 3-(4-Hydroxyphenyl)Lactate [extracellular space]. Transport of 3- (4-Hydroxyphenyl)Lactate, no gene assigned. similar transportmechanism as pyruvate is assumed. No evidence for such reaction
- 3-Hydroxy-2-Methylpropanoate [cytosol] ⇌ 3-Hydroxy-2-Methylpropanoate [extracellular space]. Transport of 3-Hydroxy-2-Methylpropanoate, Diffusion, no gene assigned. no evidence for such reaction,diffusion is assumed.
- 3-(3-Hydroxy-Phenyl)Propionate Hydroxy Derivative Glucuronide [cytosol] ⇌ 3-(3-Hydroxy-Phenyl)Propionate Hydroxy Derivative Glucuronide [extracellular space]. Transport of 3- (3-Hydroxy-Phenyl)Propionate Hydroxy Derivative Glucuronide into Urine, no gene assigned. PMID 11375750. Glucuronide and sulphate conjugates of these methyl esters are major urinary
- 3-Hydroxypropionate [cytosol] ⇌ 3-Hydroxypropionate [extracellular space]. Transpot of 3-Hydroxypropionate, no gene assigned. no evidence for such reaction,diffusion is assumed.
- 3-Methoxytyramine [cytosol] ⇌ 3-Methoxytyramine [extracellular space]. Transport of 3-Methoxytyramine, Diffusion, no gene assigned. no evidence for such reaction,diffusion is assumed.
- 3-Ureidoisobutyrate [cytosol] ⇌ 3-Ureidoisobutyrate [extracellular space]. Transport of 3-Ureidoisobutyrate, Diffusion, no gene assigned. no evidence for such reaction,diffusion is assumed.
- 4-Acetamidobutanoate [extracellular space] ⇌ 4-Acetamidobutanoate [cytosol]. Diffusion of 4-Acetamidobutanoate, no gene assigned. no evidence for such reaction, diffusion assumed.
- Sodium [cytosol] + 4-(Trimethylammonio)Butanoate [cytosol] ⇌ Sodium [extracellular space] + 4-(Trimethylammonio)Butanoate [extracellular space]. Transport of 4- (Trimethylammonio)Butanoate, Sodium Symport, no gene assigned. no evidence for such reaction, transport mechanism similar to L-carnitine is assumed.
- H+ [cytosol] + 4-(Trimethylammonio)Butanoate [cytosol] ⇌ H+ [extracellular space] + 4-(Trimethylammonio)Butanoate [extracellular space]. Transport of 4- (Trimethylammonio)Butanoate, Proton Symport, no gene assigned. no evidence for such reaction, transport mechanism similar to L-carnitine is assumed.
- Sodium [cytosol] + 5,6-Dihydrothymine [cytosol] ⇌ Sodium [extracellular space] + 5,6-Dihydrothymine [extracellular space]. Transport of 5, 6-Dihydrothymine, Sodium Symport, no gene assigned. no evidence for such reaction, transport mechanism similar to thymine is assumed.
- 5,6-Dihydrothymine [cytosol] ⇌ 5,6-Dihydrothymine [extracellular space]. Transport of 5, 6-Dihydrothymine, Diffusion, no gene assigned. no evidence for such reaction,diffusion is assumed.
- Sodium [cytosol] + 5,6-Dihydrouracil [cytosol] ⇌ Sodium [extracellular space] + 5,6-Dihydrouracil [extracellular space]. Transport of 5, 6-Dihydrouracil, Sodium Symport, no gene assigned.
- 5,6-Dihydrouracil [cytosol] ⇌ 5,6-Dihydrouracil [extracellular space]. Transport of 5, 6-Dihydrouracil, Diffusion, no gene assigned.
- H2O [cytosol] + ATP [cytosol] + 5(S)-Hydroperoxyeicosatetraenoic Acid [cytosol] → H+ [cytosol] + ADP [cytosol] + Orthophosphate [cytosol] + 5(S)-Hydroperoxyeicosatetraenoic Acid [extracellular space]. Transport of 5(S)-HPETE, Active Transport (EC 3.1.1.4), no gene assigned. PMID 9831619, 5555776, 23104810. Energy required for efflux of long chain fatty acids. We surmised that E. coli already possesses the ability to secrete FFA via native drug efflux pumps or other transport machinery and sought to identify the genes responsible in this study such that they could be overexpressed to allow improved production of FFA.